Hypothalamic proopiomelanocortin processing and the regulation of energy balance
Hypothalamic proopiomelanocortin processing and the regulation of energy balance. Sharon L. Wardlaw. Eur J Pharmacol. ;660(1):213-219. PMC3095770, Figure 2

Diagram showing the interaction of the leptin and insulin signaling pathways in both the transcriptional regulation of Pomc and in the regulation of POMC procesing and the enzymes responsible for POMC procesing. Leptin (via STAT3) stimulates Pomc gene transcription but also stimulates the genes Psck1 and Psck2 for the procesing enzymes, PC1/3 and PC2. The transcription factor, Nhlh2, also stimulates Psck1 and Psck2. FoxO1, part of the insulin signaling pathway, inhibits Pomc gene transcription and also inhibits the processing enzyme, CPE which is responsible for the generation of α-MSH from ACTH 1–17 and for the C-terminal cleavage of β-EP 1–31 to β-EP 1–27/1–26. CPE also serves as a sorting receptor that sorts POMC to the regulated secretory pathway. PRCP is an enzymes responsible for the degradation of α-MSH. (EP = Endorphin; PC1/3 and PC2= Prohormone convertases 1/3 and 2; CPE= Carboxypeptidase E; PRCP = Prolylcarboxypeptidase; nhlh2= nescient helix-loop-helix2).

Automatic matches of the figure's words to Homo sapiens gene names (unchecked): POMC, STAT3, NHLH2, PCSK2, CPE, PRCP
